Alcohol promotes epithelial mesenchymal transformation-mediated premetastatic niche formation of colorectal cancer by activating interaction between lamininG2 and integrinB1
Alcohol promotes epithelial mesenchymal transformation-mediated premetastatic niche formation of colorectal cancer by activating interaction between laminin-γ2 and integrin-β1. Fei-Fei Nong, et al. World J Gastroenterol. 2022 Sep 21;28(35):5154-5174. PMC9516679, F9

Schematic diagram of the possible signaling pathway regulated by alcohol. EMT: Epithelial mesenchymal transformation; LAMC2: Laminin-γ2; ITGB1: Integrin-β1; FAK: Focal adhesion kinase; p-FAK: Phosphorylate focal adhesion kinase.

Text mining of the figure suggests these Homo sapiens genes: CDH1, LAMC2, CDH2
Text mining of the figure suggests these Mus musculus genes: Cdh1, Lamc2, Cdh2
